# TK1
Organism: Homo sapiens
Identifier: P04183
Protein name: Thymidine kinase, cytosolic

Regulation collected from pathway and interaction resources:
- CDK1 (Cyclin-dependent kinase 1) inhibits TK1 [HPRD, HPRD-phos, PhosphoPoint, PhosphoSite, SIGNOR, iPTMnet, phosphoELM; PMID 14697231, 19413330, 20068231, 9575153, 12435275]
- CDK2 (Cyclin-dependent kinase 2) inhibits TK1 [HPRD, PhosphoSite, SIGNOR, iPTMnet, phosphoELM; PMID 14697231, 9575153, 12435275, 25003822]
- FZR1 (Fizzy-related protein homolog) inhibits TK1 [HINT, SIGNOR; PMID 14701726, 17227951, 33961781]
- E2F3 (Transcription factor E2F3) activates TK1 [ACSN, Wang; PMID 10733529, 15014447]
- ANAPC1+ANAPC10+ANAPC11+ANAPC13+ANAPC2+ANAPC4+ANAPC5+ANAPC7+CDC16+CDC23+CDC26+CDC27 complex inhibits TK1 [SIGNOR; PMID 14701726]
- E2F1 (Transcription factor E2F1) activates TK1 [ACSN, Wang; PMID 12766778]
- E2F6 (Transcription factor E2F6) inhibits TK1 [ACSN, Wang; PMID 15574595]
- HNRNPK (Heterogeneous nuclear ribonucleoprotein K) inhibits TK1 [SPIKE; PMID 10972977]
- Signalling regulators without a cited paper, each activates TK1: MAX, MYC, SP1 [Wang]
- Signalling regulators without a cited paper, each inhibits TK1: TFDP1, TFDP2 [Wang]
- E2F4 (Transcription factor E2F4) induces transcription of TK1 [DoRothEA-A, ENCODE-proximal, HTRIdb, PAZAR, ReMap, RegNetwork, TFactS, TRED, DoRothEA confidence A; PMID 11799067, 17531812]
- SP1 (Transcription factor Sp1) induces transcription of TK1 [GEREDB, TRRUST, DoRothEA confidence D; PMID 10502302, 17192405]
- E2F1 (Transcription factor E2F1) induces transcription of TK1 [ARACNe-GTEx, RegNetwork, TFactS, TRED, DoRothEA confidence A; PMID 11799067]
- MYB (Transcriptional activator Myb) induces transcription of TK1 [RegNetwork, TRED, TRRUST, DoRothEA confidence A; PMID 1944282]
- PAX9 (Paired box protein Pax-9) induces transcription of TK1 [GOA; PMID 14607846]
- POU2AF1 (POU domain class 2-associating factor 1) induces transcription of TK1 [TRRUST, DoRothEA confidence D; PMID 15831936]
- POU2F1 (POU domain, class 2, transcription factor 1) induces transcription of TK1 [TRRUST, DoRothEA confidence D; PMID 15831936]
- POU2F2 (POU domain, class 2, transcription factor 2) induces transcription of TK1 [TRRUST, DoRothEA confidence D; PMID 15831936]
- YY1 (Transcriptional repressor protein YY1) represses transcription of TK1 [ExTRI, NTNU.Curated; PMID 17556661]
- Transcription factors without a cited paper, each regulates transcription of TK1: CEBPA [PAZAR, RegNetwork, TRED, DoRothEA confidence A]
- Phosphorylation at Ser13 by CDK1 [HPRD, KEA, PhosphoSite, SIGNOR, phosphoELM; PMID 14697231, 19413330, 20068231, 9575153, 12435275]; CDK2 [HPRD, KEA, PhosphoSite, SIGNOR, phosphoELM; PMID 14697231, 9575153, 12435275]
- Binding partners, no direction known: APLP1 [HPRD, Lit-BM-17, SPIKE; PMID 16169070, 21900206]; APP [HINT, InnateDB; PMID 21832049]; CCDC90B [HPRD, Lit-BM-17, SPIKE; PMID 16169070, 21900206]; CDKN1A [HPRD, SPIKE; PMID 11389691, 16189514]; COPS6 [HPRD, Lit-BM-17, SPIKE; PMID 16169070, 21900206]; CRMP1 [HPRD, Lit-BM-17, SPIKE; PMID 16169070, 21900206]; DRAP1 [HPRD, SPIKE; PMID 16169070, 16713569]; ERG28 [HPRD, Lit-BM-17, SPIKE; PMID 16169070, 21900206]; GAPDH [HPRD, Lit-BM-17, SPIKE; PMID 16169070, 21900206, 16713569]; GDF9 [HPRD, Lit-BM-17, SPIKE; PMID 16169070, 21900206]; LRIF1 [HPRD, Lit-BM-17, SPIKE; PMID 16169070, 21900206]; PTPRK [HPRD, Lit-BM-17, SPIKE; PMID 16169070, 21900206]; RBM48 [HPRD, Lit-BM-17; PMID 16169070, 21900206]; SETDB1 [HPRD, Lit-BM-17, SPIKE; PMID 16169070, 21900206]; TK1 [HINT, Lit-BM-17; PMID 15611477, 15733844, 17407781, 22385435, 21900206]; TLE1 [HPRD, Lit-BM-17, SPIKE; PMID 16169070, 21900206]; TP53 [HPRD, Lit-BM-17, SPIKE; PMID 16169070, 21900206, 16713569]; TUBB2A [Lit-BM-17, SPIKE; PMID 16169070, 21900206]; UNC119 [HPRD, Lit-BM-17, SPIKE; PMID 16169070, 21900206]

Intercellular roles and location: intracellular